# solute carrier family 30 (zinc transporter), member 11
KEGG ortholog K14694
Symbol: SLC30A11, ZNT11

Genes in model organisms:
- Homo sapiens (human): TMEM163
- Rattus norvegicus (rat): Tmem163
